MNXR193556: reaction in the MetaNetX namespace

Reaction: UDP + beta-D-Glc-(1->3)-alpha-D-GalNAc-PP-Und + H(+) = UDP-alpha-D-glucose + N-acetyl-alpha-D-galactosaminyl-di-trans,octa-cis-undecaprenyl diphosphate
Mass and charge balanced.
Compounds:
- UDP (MNXM1102128; chebi:58223), C9H11N2O12P2, charge -3, SMILES O=C1C=CN([C@@H]2O[C@H](COP(=O)([O-])OP(=O)([O-])[O-])[C@@H](O)[C@H]2O)C(=O)N1
- beta-D-Glc-(1->3)-alpha-D-GalNAc-PP-Und (MNXM1132632; metacycM:CPD-23907), C69H113NO17P2, charge -2, SMILES CC(=O)N[C@H]1[C@@H](OP(=O)([O-])OP(=O)([O-])OC/C=C(/C)CC/C=C(/C)CC/C=C(/C)CC/C=C(/C)CC/C=C(/C)CC/C=C(/C)CC/C=C(/C)CC/C=C(/C)CC/C=C(\C)CC/C=C(\C)CCC=C(C)C)O[C@H](CO)[C@H](O)[C@@H]1O[C@@H]1O[C@H](CO)[C@@H](O)[C@H](O)[C@H]1O
- H(+) (MNXM1; mnx:PROTON), H, charge 1, SMILES [H+]
- UDP-alpha-D-glucose (MNXM1364019; chebi:58885), C15H22N2O17P2, charge -2, SMILES O=C1C=CN([C@@H]2O[C@H](COP(=O)([O-])OP(=O)([O-])O[C@H]3O[C@H](CO)[C@@H](O)[C@H](O)[C@H]3O)[C@@H](O)[C@H]2O)C(=O)N1
- N-acetyl-alpha-D-galactosaminyl-di-trans,octa-cis-undecaprenyl diphosphate (MNXM1368155; chebi:74214), C63H103NO12P2, charge -2, SMILES CC(=O)N[C@H]1[C@@H](OP(=O)([O-])OP(=O)([O-])OC/C=C(/C)CC/C=C(/C)CC/C=C(/C)CC/C=C(/C)CC/C=C(/C)CC/C=C(/C)CC/C=C(/C)CC/C=C(/C)CC/C=C(\C)CC/C=C(\C)CCC=C(C)C)O[C@H](CO)[C@H](O)[C@@H]1O
EC numbers: 2.4.1

The same reaction in each source database:
- MetaCyc RXN-21948: UDP-alpha-D-glucose + alpha-D-GalNAc-PP-Und => UDP + beta-D-Glc-(1->3)-alpha-D-GalNAc-PP-Und + H+
